KCNQ1 (Homo sapiens): relations recorded in Comparative Toxicogenomics Database
This database curates links between chemicals and genes. Its gene-to-gene pairs are inferred by rule, often only because both genes are linked to the same chemical, so the cited papers may not show a direct effect.

KCNQ1 changes the state of AHR [PMID 18180859, 27281273, 29724254, 32376357]; AR [PMID 12970580, 24555532, 27281273]; AREG [PMID 22820758, 23159501, 23548138, 27281273]; ATF6 [PMID 19675143, 20554909, 27281273]; BAK1 [PMID 27281273, 28189646]; BCL2L1 [PMID 27281273, 28189646]; BID [PMID 12576300, 17265450, 27281273]; CASP1 [PMID 27281273, 28814068, 30878009, 31313453, 31836503, 33159583 and 2 more]; CASP3 [PMID 16946128, 20554909, 26472149, 26867688, 27187980, 27281273 and 10 more]; CASP9 [PMID 19675143, 26867688, 27281273, 32985769, 34718062]; CCL2 [PMID 10359894, 10919993, 17618502, 20026096, 20801209, 21652769 and 4 more]; CCL5 [PMID 10359894, 10919993, 27281273, 32487172]; CDKN2A [PMID 27281273, 31551408]; CRP [PMID 19675143, 27281273]; CSF2 [PMID 10051702, 10645887, 11694458, 17618502, 19460412, 20801209 and 6 more]; CSF3 [PMID 20026096, 27281273]; CXCL1 [PMID 23638009, 25219656, 27281273, 27377055, 28555929, 31822346]; CXCL8 [PMID 10051702, 10359894, 10919993, 15744755, 17450221, 17618502 and 30 more]; CYP1A1 [PMID 18180859, 27281273, 29724254, 32376357]; DNMT1 [PMID 27281273, 31551408]; DNMT3B [PMID 27281273, 31551408]; EP300 [PMID 17395887, 27281273]; EREG [PMID 27281273, 29703138]; ESR1 [PMID 15253042, 27281273]; EZH2 [PMID 27281273, 31551408].
KCNQ1 changes the state of FGF2 [PMID 27281273, 31026735]; HSPA1A [PMID 19675143, 27281273]; IFNG [PMID 19159656, 27281273, 28253935, 29202419, 32620109]; IL10 [PMID 17618502, 23638009, 26588473, 27281273, 32620109]; IL13 [PMID 27281273, 32725971, 36549504]; IL17A [PMID 27281273, 31086988, 35670047]; IL18 [PMID 17630318, 27281273]; IL1A [PMID 21818627, 23962744, 27281273, 28341207, 29103985]; IL1B [PMID 15744755, 17618502, 18406506, 18700232, 20026096, 20801209 and 17 more]; IL24 [PMID 27281273, 29703138]; IL4 [PMID 19159656, 23618096, 27281273]; IL5 [PMID 26588473, 27281273, 32725971]; IL6 [PMID 11216681, 15744755, 17301066, 17450221, 17618502, 17630318 and 40 more]; IL7 [PMID 20026096, 27281273]; KDM2A [PMID 27281273, 31551408]; LYZ [PMID 27281273, 31301536]; MMP1 [PMID 19337515, 27281273, 29731195]; MMP2 [PMID 26179980, 27281273, 29559844]; MMP9 [PMID 27281273, 29716632, 35247514]; MUC5AC [PMID 27281273, 29787794]; NFKB1 [PMID 16890772, 27281273]; NOTCH1 [PMID 27281273, 33159583]; PARP1 [PMID 27187980, 27281273, 35303175]; PDGFB [PMID 27281273, 28189646]; PTGS2 [PMID 17395887, 27281273].
KCNQ1 changes the state of PTK2 [PMID 16946128, 17680010, 19573573, 22273695, 24139157, 26989813 and 2 more]; RELA [PMID 16890772, 21665565, 27281273]; TET1 [PMID 27281273, 31551408]; TGFA [PMID 22820758, 24555532, 27281273]; TGFB1 [PMID 11216681, 15744755, 27281273]; TIMP1 [PMID 27281273, 29716632, 31743964]; TNF [PMID 8886760, 10919993, 15613243, 15744755, 16705808, 17301066 and 26 more]; TSLP [PMID 18049884, 27281273, 31743964]; VEGFA [PMID 17630318, 27281273, 29703138, 31026735].
KCNQ1 has its expression controlled by NOG [PMID 27188386]; TGFB1 [PMID 30165855].
KCNQ1 has its state changed by F2 [PMID 2125206, 16909339]; TRPV6 [PMID 16909339, 19996302, 21146870]; UROD [PMID 16325539, 16909339].
KCNQ1 is affected by (S)-ropivacaine [PMID 16931984]; 17beta-estradiol [PMID 30165855]; 4,4'-sulfonyldiphenol [PMID 31601247]; 8-Br-cAMP [PMID 22079614]; Aflatoxin B2 alpha [PMID 30157460]; Arsenic [PMID 25304211, 28927277]; CGP 52608 [PMID 28238834]; Chromanol 293B [PMID 16909339, 20050851]; Delta(9)-tetrahydrocannabinol [PMID 29691375]; N(alpha)-methyl-L-tryptophan [PMID 31054353]; N-[2-(4-bromocinnamylamino)ethyl]isoquinoline-5-sulfonamide [PMID 16909339]; N-methyl-4-phenylpyridinium [PMID 24810058]; acrylamide [PMID 16904708, 32763439]; aflatoxin B1 [PMID 30157460, 31555880]; all-trans-retinoic acid [PMID 23724009]; arsenite(3-) [PMID 23974009]; barium chloride [PMID 16909339]; barium(0) [PMID 16909339]; benzo[a]pyrene [PMID 22228805, 22316170, 27901495, 30157460, 31555880]; benzo[e]pyrene [PMID 30157460]; bisphenol A [PMID 31601247]; bupivacaine [PMID 16931984]; butanal [PMID 26079696]; daunorubicin [PMID 26537877, 28940058]; dorsomorphin [PMID 27188386].
KCNQ1 is affected by doxorubicin [PMID 26537877, 28940058, 29803840]; entinostat [PMID 27188386]; fulvestrant [PMID 31601247]; isoprenaline [PMID 16909339]; mepivacaine [PMID 16931984]; methapyrilene [PMID 30157460]; mitoxantrone [PMID 26537877, 28940058]; ozone [PMID 35430440]; pentanal [PMID 26079696]; phenylmercury acetate [PMID 26272509, 27188386]; silicon dioxide [PMID 25895662]; sodium arsenite [PMID 21776218, 28589171, 35314868]; sulforaphane [PMID 31838189]; sunitinib [PMID 31533062]; valproic acid [PMID 26272509, 27188386, 28001369, 29154799].
KCNQ1 is in a complex with KCNE1 [PMID 12623297, 14681455, 20974964, 25037568]; RORA.